Olfr448 (MGI:MGI:3030282)
GO-CAM causal activity model. Organism: Mus musculus.

Annotated activities:
- Or2a5 acts causally upstream of or within G protein-coupled receptor signaling pathway [PMID 14611657]
- Or2a5 acts causally upstream of or within sensory perception of smell [PMID 14611657]
- Or2a5 has olfactory receptor activity [PMID 14611657]
Other statements:
- Or2a5 (located in membrane) [PMID 14611657]